mediose (cpd23438) in ModelSEED biochemistry

formula C24H42O21, charge 0, mass 666.0; SMILES OC[C@H]1O[C@H](OC[C@H]2O[C@H](O[C@]3(CO)O[C@H](CO)[C@@H](O)[C@@H]3O)[C@H](O)[C@@H](O)[C@@H]2O[C@H]2O[C@H](CO)[C@H](O)[C@H](O)[C@H]2O)[C@H](O)[C@@H](O)[C@H]1O; InChIKey BVEAURKQZJUQEC-DBZDMAJNSA-N

Synonyms: Gal-alpha(1->6)-[Gal-alpha(1->4)]Glc-alpha(1->2)beta-Fru

MetaCyc CPD-12464

Formed in:
- H2O [inside] + ATP [inside] + mediose [outside] => ADP [inside] + Phosphate [inside] + H+ [inside] + mediose [inside] (rxn18501, EC 3.6.3.18)
- 2 Melitose <=> Sucrose + mediose (rxn21871)